COVID-19: Are We Facing Secondary Pellagra Which Cannot Simply Be Cured by Vitamin B3?
COVID-19: Are We Facing Secondary Pellagra Which Cannot Simply Be Cured by Vitamin B3?. Renata Novak Kujundžić. Int J Mol Sci. 2022 Apr;23(8):4309. PMC9032523, F3

“NAM drain” concomitantly affects NAD+ salvage pathway and methionine cycle. Excessive nicotinamide (NAM) clearance by its nicotinamide N-methyltransferase (NNMT)-mediated methylation excludes NAM from the salvage pathway and consumes methyl units from S-adenosyl methionine (SAM) to generate N1-methylnicotinamide and S-adenosyl homocysteine (SAH). Enzyme S-adenosyl-L-homocysteine hydrolase (SAHase) converts SAH into homocysteine (Hcy). Conditions of high NAD+ consumption and liberation of NAM, as well as excessive dietary intake of vitamin B3, promote “NAM drain”-mediated clearance of surplus NAM. This process stalls NAD+synthesis in the salvage pathway, decreases methylation potential of the cell and augments the generation of (Hcy).

Candidate Homo sapiens genes, from OCR of the figure and alias matching: NMNAT1, NMNAT3, NMNAT2, NAMPT, CD38, NNMT, AOX1, BHMT
Candidate Mus musculus genes, from OCR of the figure and alias matching: Nmnat1, Nmnat3, Nmnat2, Nampt, H20, Cd38, Nnmt, Aox1, Bhmt
